Compound: 3-Methoxy-D-homoestra-1,3,5(10),8-tetraen-17a-one
KEGG compound C15124

[Properties]
* Formula: C20H24O2
* Exact mass: 296.1776
* Mol weight: 296.4034

[Cross-references]
* PubChem: 17396121
* ChEBI: 79642
* NIKKAJI: J2.793.054I
